A drug group

[Class]
Antibacterial
DG01550  Quinolone
DG01549  Fluoroquinolone

Name of this drug group: Gatifloxacin
KEGG drug group DG00628

[Members]
D08011  Gatifloxacin (INN)  <US>
D00589  Gatifloxacin (USAN); Gatifloxacin hydrate (JP19)  <JP/US>

[Comment]
ATC code: J01MA16 S01AE06
